Citrate synthase, mitochondrial (gene CS, UniProt Q29RK1, BMDBP00362, locus 5p)

Organism: Bos taurus
Type: enzyme
EC: 2.3.3.1
General function: Energy production and conversion

Reactions:
Acetyl-CoA + Water + Oxalacetic acid => Citric acid + Coenzyme A

Pathways:
Carbohydrate metabolism; Citric Acid Cycle (SMP0087163); Isocitrate from oxaloacetate: step 1/2; LPS and Citrate Signaling and Inflammation (SMP0120946); Transfer of Acetyl Groups into Mitochondria (SMP0087254); Tricarboxylic acid cycle; Warburg Effect (SMP0087270)

Associated metabolites:
Citric acid; Oxalacetic acid; Acetyl-CoA